CBR1 (SGD:S000001305)
Organism: Saccharomyces cerevisiae S288C
Type: Gene Ontology causal activity model

Annotated activities:
- CBR1 has cytochrome-b5 reductase activity, acting on NAD(P)H [direct assay: PMID 14930]
Other statements:
- CBR1 (located in mitochondrial outer membrane) [high throughput direct assay: PMID 16407407]
- CBR1 (located in mitochondrion) [high throughput direct assay: PMID 24769239]
- CBR1 (located in nucleus) [high throughput direct assay: PMID 26928762]